Triacylglycerol (18:0/18:1(9Z)/16:0) (cpd30575) in ModelSEED biochemistry

Formed in:
- Palmitoyl-CoA + 1,2-Diacyl-sn-glycerol (1-octadecanoyl,2-(9Z)-octadecenoyl, 18:0/18:1(9Z)) <=> CoA + Triacylglycerol (18:0/18:1(9Z)/16:0) (rxn34811)
- 1,2-Diacyl-sn-glycerol (1-octadecanoyl,2-(9Z)-octadecenoyl, 18:0/18:1(9Z)) + 1-(11Z)-octadecenoyl,2-hexadecanoyl-sn-glycerol 3-phosphate <=> 1-octadec-11-enoyl-sn-glycerol 3-phosphate + Triacylglycerol (18:0/18:1(9Z)/16:0) (rxn35039)
- 1,2-Diacyl-sn-glycerol (1-octadecanoyl,2-(9Z)-octadecenoyl, 18:0/18:1(9Z)) + 1-(9Z)-octadecenoyl,2-hexadecanoyl-sn-glycerol 3-phosphate <=> 1-octadec-9-enoyl-sn-glycerol 3-phosphate + Triacylglycerol (18:0/18:1(9Z)/16:0) (rxn35040)
Consumed in:
- H2O + Triacylglycerol (18:0/18:1(9Z)/16:0) <=> H+ + Palmitate + 1,2-Diacyl-sn-glycerol (1-octadecanoyl,2-(9Z)-octadecenoyl, 18:0/18:1(9Z)) (rxn35105)